GP1BA+GP1BB+GP5+GP9
Organism: Homo sapiens

Ligands in cell-cell communication lists:
1. VWF (von Willebrand factor): listed by CellChatDB (via LIANA), CellChatDB v2, OmniPath ligrecextra; VWF signalling; ecm-receptor; KEGG: hsa04512; stimulation; PMID 25297919